Caption: (A) Advances presented in this study and (B) schematic representation of the pathway L. pneumophila enzymes use to (de)ubiquitinate host cell substrate proteins.
Paper: Arginine ADP-Ribosylation: Chemical Synthesis of Post-Translationally Modified Ubiquitin Proteins. Jim Voorneveld, et al. J Am Chem Soc. 2022 Nov 16;144(45):20582-20589. PMC9673145, F1
Pathway figure: Arginine ADP-Ribosylation: Chemical Synthesis of Post-Translationally Modified Ubiquitin Proteins
